# C1c-C2c:*-*:C4a+C6a+O1a-C2c+C6a+O1a; C4a-C2c:*-C6a:C1c+O4a-C2c+O1a
KEGG reaction class RC00853 (atom-type changes at the reaction centre, the different atoms and the matched atoms)

## Substrate-product pairs
Dihydroxyfumarate / 2-Hydroxy-3-oxopropanoate

## Reactions
Dihydroxyfumarate <=> 2-Hydroxy-3-oxopropanoate + CO2 (R03127)
